Cadmium (part 27 of 30)
Mus musculus, Comparative Toxicogenomics Database, MeSH D002104

- benzyloxycarbonyl-valyl-alanyl-aspartic acid analog promotes the reaction [Cadmium results in decreased cell population proliferation], in RAW 264.7 Cells (PMID 29111403)
- [Cadmium Chloride results in increased abundance of Cadmium] which results in decreased cell population proliferation, in Neural Stem Cells, Cells, Cultured (PMID 31614173)
- [Cadmium Chloride results in increased abundance of Cadmium] which results in decreased cell population proliferation, in Liver, Cell Line (PMID 34952138)
- Cadmium results in decreased cell population proliferation, in Neural Stem Cells, Cell Line (PMID 22634143)
- Cadmium results in decreased cell population proliferation, in Ear, Inner, Cell Line (PMID 23548128)
- Cadmium results in decreased cell population proliferation, in RAW 264.7 Cells (PMID 29111403)
- Cadmium results in decreased cell population proliferation, in Spermatocytes, Cell Line (PMID 38944328)
- Cadmium results in decreased cell population proliferation, in Placenta (PMID 34953275)
- [Cadmium results in decreased cell population proliferation] which results in decreased expression of PCNA protein, in Placenta (PMID 34953275)
- Cadmium results in increased cell population proliferation, in Intestines, Adult Stem Cells, Organoids (PMID 38563870)
- Cadmium results in increased cell population proliferation, in Bile Ducts (PMID 35934034)
- calpeptin inhibits the reaction [Cadmium results in decreased cell population proliferation], in RAW 264.7 Cells (PMID 29111403)
- Chloroquine inhibits the reaction [Cadmium results in decreased cell population proliferation], in RAW 264.7 Cells (PMID 29111403)
- Egtazic Acid inhibits the reaction [Cadmium results in decreased cell population proliferation], in RAW 264.7 Cells (PMID 29111403)
- fexaramine inhibits the reaction [Cadmium results in increased cell population proliferation], in Bile Ducts (PMID 35934034)
- Melatonin inhibits the reaction [Cadmium results in decreased cell population proliferation], in Spermatocytes, Cell Line (PMID 38944328)
- [Neomycin co-treated with Ampicillin co-treated with Vancomycin co-treated with Metronidazole] inhibits the reaction [Cadmium results in increased cell population proliferation], in Bile Ducts (PMID 35934034)
- Rosmarinic Acid inhibits the reaction [Cadmium results in decreased cell population proliferation], in Ear, Inner, Cell Line (PMID 23548128)
- Cadmium affects cell redox homeostasis, in Liver, Mitochondria, Liver (PMID 24496640)
- Cadmium results in decreased cell-substrate adhesion, in Intestines, Adult Stem Cells, Organoids (PMID 38563870)
- 2-aminoethoxydiphenylborane inhibits the reaction [[Cadmium affects cellular calcium ion homeostasis] which results in increased abundance of Calcium], in Kidney Tubules, Epithelial Cells (PMID 36983052)
- Cadmium affects cellular calcium ion homeostasis, in Heart (PMID 23902534)
- Cadmium affects cellular calcium ion homeostasis, in Cerebral Cortex, Astrocytes, Cells, Cultured (PMID 26248512)
- Cadmium affects cellular calcium ion homeostasis, in Kidney Tubules, Epithelial Cells (PMID 36983052)
- Cadmium affects cellular calcium ion homeostasis, in Skin, Fibroblasts, Cells, Cultured, Intracellular Space (PMID 27147508)
- [Cadmium affects cellular calcium ion homeostasis] which results in increased abundance of Calcium, in Cerebral Cortex, Astrocytes, Cells, Cultured (PMID 26248512)
- [Cadmium affects cellular calcium ion homeostasis] which results in increased abundance of Calcium, in Kidney Tubules, Epithelial Cells (PMID 36983052)
- [Cadmium affects cellular calcium ion homeostasis] which results in increased abundance of Calcium, in Skin, Fibroblasts, Cells, Cultured, Intracellular Space (PMID 27147508)
- [Cadmium Chloride results in increased abundance of Cadmium] which affects cellular calcium ion homeostasis, in Cerebral Cortex, Neurons, Cells, Cultured, Cytosol (PMID 33617915)
- Decitabine inhibits the reaction [Cadmium affects cellular calcium ion homeostasis], in Heart (PMID 23902534)
- NPS R-467 inhibits the reaction [[Cadmium affects cellular calcium ion homeostasis] which results in increased abundance of Calcium], in Kidney Tubules, Epithelial Cells (PMID 36983052)
- Thapsigargin inhibits the reaction [[Cadmium affects cellular calcium ion homeostasis] which results in increased abundance of Calcium], in Kidney Tubules, Epithelial Cells (PMID 36983052)
- Acetylcysteine inhibits the reaction [[Cadmium Chloride results in increased abundance of Cadmium] which results in decreased cellular metabolic process], in Leydig Cells, Cell Line (PMID 30796935)
- Acetylcysteine inhibits the reaction [Cadmium results in decreased cellular metabolic process], in Leydig Cells, Cell Line, Transformed (PMID 32058163)
- ATP2A2 protein inhibits the reaction [Cadmium results in decreased cellular metabolic process], in Kidney Tubules, Epithelial Cells, Endoplasmic Reticulum (PMID 36983052)
- benzyloxycarbonylvalyl-alanyl-aspartyl fluoromethyl ketone inhibits the reaction [Cadmium results in decreased cellular metabolic process], in Osteoblasts, Cell Line, Transformed (PMID 33396178)
- [Cadmium Chloride results in increased abundance of Cadmium] which results in decreased cellular metabolic process, in Hepatocytes, Cells, Cultured (PMID 31166132)
- [Cadmium Chloride results in increased abundance of Cadmium] which results in decreased cellular metabolic process, in Neurons, Cell Line, Tumor (PMID 30614199, 36336035)
- [Cadmium Chloride results in increased abundance of Cadmium] which results in decreased cellular metabolic process, in Leydig Cells, Cell Line (PMID 30796935, 32199951)
- [Cadmium Chloride results in increased abundance of Cadmium] which results in decreased cellular metabolic process, in Neural Stem Cells, Cells, Cultured (PMID 31614173)
- [Cadmium Chloride results in increased abundance of Cadmium] which results in decreased cellular metabolic process, in Cerebral Cortex, Neurons, Cells, Cultured (PMID 33617915)
- [Cadmium Chloride results in increased abundance of Cadmium] which results in decreased cellular metabolic process, in Neural Stem Cells (PMID 33387572)
- [Cadmium Chloride results in increased abundance of Cadmium] which results in decreased cellular metabolic process, in Liver, Cell Line (PMID 34952138)
- [Cadmium Chloride results in increased abundance of Cadmium] which results in decreased cellular metabolic process, in Hepatic Stellate Cells, Cells, Cultured (PMID 37236586)
- [Cadmium Chloride results in increased abundance of Cadmium] which results in decreased cellular metabolic process, in Hippocampus, Neurons, Cells, Cultured (PMID 36336035)
- [Cadmium Chloride results in increased abundance of Cadmium] which results in decreased cellular metabolic process, in Myoblasts, Cell Line, Transformed (PMID 31048218)
- [Cadmium co-treated with Palmitic Acid] results in decreased cellular metabolic process, in Spermatocytes, Cell Line, Transformed (PMID 36084736)
- [Cadmium co-treated with TNFSF11 protein co-treated with CSF1R protein] affects cellular metabolic process, in Bone Marrow, Monocytes, Cells, Cultured (PMID 32522522)
- Cadmium results in decreased cellular metabolic process, in Sertoli Cells, Cell Line (PMID 37506864)
- Cadmium results in decreased cellular metabolic process, in RAW 264.7 Cells (PMID 26363317)
- Cadmium results in decreased cellular metabolic process, in Spermatocytes, Cell Line (PMID 38944328)
- Cadmium results in decreased cellular metabolic process, in Testis, Cell Line, Transformed (PMID 30717178)
- Cadmium results in decreased cellular metabolic process, in Sertoli Cells, Cell Line, Transformed (PMID 30029485)
- Cadmium results in decreased cellular metabolic process, in Osteoblasts, Cell Line, Transformed (PMID 33396178)
- Cadmium results in decreased cellular metabolic process, in Leydig Cells, Cell Line, Transformed (PMID 32058163)
- Cadmium results in decreased cellular metabolic process, in Kidney Tubules, Cell Line, Transformed (PMID 28286268)
- Cadmium results in decreased cellular metabolic process, in Kidney Tubules, Epithelial Cells, Endoplasmic Reticulum (PMID 36983052)
- Cadmium results in decreased cellular metabolic process, in Skin, Fibroblasts, Cells, Cultured (PMID 27147508)
- Cadmium results in decreased cellular metabolic process, in Spermatocytes, Cell Line, Transformed (PMID 36084736)
- [Copper co-treated with Lead co-treated with Cadmium co-treated with Zinc co-treated with Mercury co-treated with Chromium co-treated with Manganese co-treated with Nickel] results in decreased cellular metabolic process, in Epidermis, Cell Line (PMID 28035397)
- CTH protein affects the reaction [[Cadmium Chloride results in increased abundance of Cadmium] which results in decreased cellular metabolic process], in Hepatocytes, Cells, Cultured (PMID 31166132)
- CTH protein affects the reaction [[Cadmium Chloride results in increased abundance of Cadmium] which results in decreased cellular metabolic process], in Myoblasts, Cell Line, Transformed (PMID 31048218)
- [CTH protein affects the susceptibility to [Cadmium Chloride results in increased abundance of Cadmium]] which affects cellular metabolic process, in Hepatocytes, Cells, Cultured (PMID 31166132)
- Melatonin inhibits the reaction [Cadmium results in decreased cellular metabolic process], in Spermatocytes, Cell Line (PMID 38944328)
- METTL3 protein inhibits the reaction [[Cadmium Chloride results in increased abundance of Cadmium] which results in decreased cellular metabolic process], in Hepatic Stellate Cells, Cells, Cultured (PMID 37236586)
- MT1 protein affects the reaction [[Cadmium Chloride results in increased abundance of Cadmium] which results in decreased cellular metabolic process], in Myoblasts, Cell Line, Transformed (PMID 31048218)
- MT1 protein affects the reaction [sodium bisulfide inhibits the reaction [[Cadmium Chloride results in increased abundance of Cadmium] which results in decreased cellular metabolic process]], in Myoblasts, Cell Line, Transformed (PMID 31048218)
- NFE2L2 protein affects the reaction [[Cadmium Chloride results in increased abundance of Cadmium] which results in decreased cellular metabolic process], in Hepatocytes, Cells, Cultured (PMID 31166132)
- [NFE2L2 protein affects the susceptibility to [Cadmium Chloride results in increased abundance of Cadmium]] which affects cellular metabolic process, in Hepatocytes, Cells, Cultured (PMID 31166132)
- PINK1 protein affects the reaction [[Cadmium Chloride results in increased abundance of Cadmium] which results in decreased cellular metabolic process], in Liver, Cell Line (PMID 34952138)
- propargylglycine promotes the reaction [[Cadmium Chloride results in increased abundance of Cadmium] which results in decreased cellular metabolic process], in Myoblasts, Cell Line, Transformed (PMID 31048218)
- pyrazolanthrone promotes the reaction [Cadmium results in decreased cellular metabolic process], in Osteoblasts, Cell Line, Transformed (PMID 33396178)
- Resveratrol inhibits the reaction [Cadmium results in decreased cellular metabolic process], in Kidney Tubules, Cell Line, Transformed (PMID 28286268)
- Selenium inhibits the reaction [Cadmium results in decreased cellular metabolic process], in Leydig Cells, Cell Line, Transformed (PMID 32058163)
- SIRT3 protein affects the reaction [Resveratrol inhibits the reaction [Cadmium results in decreased cellular metabolic process]], in Kidney Tubules, Cell Line, Transformed (PMID 28286268)
- sodium bisulfide inhibits the reaction [[Cadmium Chloride results in increased abundance of Cadmium] which results in decreased cellular metabolic process], in Myoblasts, Cell Line, Transformed (PMID 31048218)
- sulforaphane inhibits the reaction [Cadmium results in decreased cellular metabolic process], in Testis, Cell Line, Transformed (PMID 30717178)
- sulforaphane inhibits the reaction [Cadmium results in decreased cellular metabolic process], in Sertoli Cells, Cell Line, Transformed (PMID 30029485)
- verdinexor inhibits the reaction [Cadmium results in decreased cellular metabolic process], in Osteoblasts, Cell Line, Transformed (PMID 33396178)
- [[Cadmium Chloride results in increased abundance of Cadmium] which affects cellular metal ion homeostasis] which affects the abundance of Cadmium, in Liver (PMID 35212737)
- [[Cadmium Chloride results in increased abundance of Cadmium] which affects cellular metal ion homeostasis] which affects the abundance of Iron, in Liver (PMID 35212737)
- [[Cadmium Chloride results in increased abundance of Cadmium] which affects cellular metal ion homeostasis] which affects the abundance of Manganese, in Liver (PMID 35212737)
- [[Cadmium Chloride results in increased abundance of Cadmium] which affects cellular metal ion homeostasis] which affects the abundance of Zinc, in Liver (PMID 35212737)
- [Cadmium Chloride results in increased abundance of Cadmium] which results in decreased cellular respiration, in Insulin-Secreting Cells, Cells, Cultured (PMID 33038468)
- Cadmium results in increased cellular response to cadmium ion, in Liver (PMID 25294218)
- Cadmium results in increased cellular response to cadmium ion, in Kidney (PMID 25294218)
- Cadmium results in increased cellular response to cadmium ion, in Lung (PMID 25294218)
- Cadmium results in increased cellular response to cadmium ion, in Intestine, Small (PMID 25294218)
- [Arsenic co-treated with Cadmium co-treated with Lead] affects cellular response to gamma radiation, in 3T3 Cells (PMID 31769258)
- [[Arsenic co-treated with Cadmium co-treated with Lead] affects cellular response to gamma radiation] which affects DNA repair, in 3T3 Cells (PMID 31769258)
- Cadmium affects cellular response to stress, in Skin, Cell Line, Tumor (PMID 3093479)
- [Cadmium Chloride results in increased abundance of Cadmium] which affects cellular zinc ion homeostasis, in Myoblasts, Cell Line, Transformed (PMID 31048218)
- sodium bisulfide inhibits the reaction [[Cadmium Chloride results in increased abundance of Cadmium] which affects cellular zinc ion homeostasis], in Myoblasts, Cell Line, Transformed (PMID 31048218)
- [Cadmium Chloride results in increased abundance of Cadmium] which results in decreased central nervous system neuron differentiation, in Dentate Gyrus, Adult Stem Cells, Neural Stem Cells, Cells, Cultured (PMID 31271426)
- 4-(4-chlorophenyl)-3-methylbut-3-en-2-oxime inhibits the reaction [Cadmium results in increased channel activity], in Lung, Neurons (PMID 20133428)
- Cadmium results in increased channel activity, in Lung, Neurons (PMID 20133428)
- [Cadmium Chloride results in increased abundance of Cadmium] which affects cholesterol metabolic process, in Liver (PMID 37236586)
- [[Cadmium Chloride results in increased abundance of Cadmium] which affects cholesterol metabolic process] which results in increased abundance of Cholesterol, in Liver (PMID 37236586)
- [Cadmium co-treated with Arsenic co-treated with Mercury co-treated with Diclofenac co-treated with flumequine] affects cholesterol metabolic process, in Liver (PMID 38945390)
- [[Cadmium co-treated with Arsenic co-treated with Mercury co-treated with Diclofenac co-treated with flumequine] affects cholesterol metabolic process] which results in increased abundance of Cholesterol, in Liver (PMID 38945390)
- [Cadmium co-treated with Dietary Fats] affects cholesterol metabolic process, in Plasma (PMID 34998821)
- [[Cadmium co-treated with Dietary Fats] affects cholesterol metabolic process] which results in increased abundance of Cholesterol, in Plasma (PMID 34998821)
- Cadmium affects choline metabolic process, in Lung (PMID 27401458)
- [Cadmium affects choline metabolic process] which results in increased abundance of Choline, in Lung (PMID 27401458)
- Cadmium results in decreased choloylglycine hydrolase activity, in Feces (PMID 35934034)
- [APOE gene polymorphism results in increased susceptibility to [Cadmium Chloride results in increased abundance of Cadmium]] which results in decreased cognition (PMID 31626305)
- [Cadmium Chloride results in increased abundance of Cadmium] which results in decreased cognition (PMID 32735850)
- Curcumin inhibits the reaction [[Cadmium Chloride results in increased abundance of Cadmium] which results in decreased cognition] (PMID 32735850)
- Pioglitazone inhibits the reaction [[Cadmium Chloride results in increased abundance of Cadmium] which results in decreased cognition] (PMID 32735850)
- [[Cadmium Chloride results in increased abundance of Cadmium] which co-treated with Dietary Fats] results in increased collagen biosynthetic process, in Heart (PMID 30912652)
- [Cadmium Chloride results in increased abundance of Cadmium] which results in increased collagen fibril organization, in Lung (PMID 37022104)
- Cadmium results in increased collagen fibril organization, in Kidney (PMID 37270049)
- Cadmium results in increased collagen fibril organization, in Liver (PMID 33866181)
- [Carbon Tetrachloride co-treated with Cadmium] results in increased collagen fibril organization, in Liver (PMID 33866181)
- [Dietary Fats co-treated with Cadmium] results in increased collagen fibril organization, in Heart (PMID 34875320)
- Polystyrenes promotes the reaction [[Cadmium Chloride results in increased abundance of Cadmium] which results in increased collagen fibril organization], in Lung (PMID 37022104)
- [Cadmium Chloride results in increased abundance of Cadmium] which affects copper ion homeostasis, in Lung (PMID 37022104)
- [[Cadmium Chloride results in increased abundance of Cadmium] which affects copper ion homeostasis] which results in decreased abundance of Copper, in Lung (PMID 37022104)
- Polystyrenes promotes the reaction [[[Cadmium Chloride results in increased abundance of Cadmium] which affects copper ion homeostasis] which results in decreased abundance of Copper], in Lung (PMID 37022104)
- 2,2',4,4'-tetrabromodiphenyl ether promotes the reaction [[Cadmium affects creatinine metabolic process] which results in increased abundance of Creatinine], in Urine (PMID 37357614)
- Cadmium affects creatinine metabolic process, in Plasma (PMID 37270049)
- Cadmium affects creatinine metabolic process, in Urine (PMID 37357614)
- Cadmium affects creatinine metabolic process, in Serum (PMID 28286268)
- [Cadmium affects creatinine metabolic process] which results in increased abundance of Creatinine, in Plasma (PMID 37270049)
- [Cadmium affects creatinine metabolic process] which results in increased abundance of Creatinine, in Urine (PMID 37357614)
- [Cadmium affects creatinine metabolic process] which results in increased abundance of Creatinine, in Serum (PMID 28286268)
- [Cadmium Chloride results in increased abundance of Cadmium] which affects creatinine metabolic process, in Serum (PMID 26912277)
- [[Cadmium Chloride results in increased abundance of Cadmium] which affects creatinine metabolic process] which results in increased abundance of Creatinine, in Serum (PMID 26912277)
- [Cadmium co-treated with Arsenic co-treated with Mercury co-treated with Diclofenac co-treated with flumequine] affects creatinine metabolic process, in Plasma (PMID 38945390)
- [[Cadmium co-treated with Arsenic co-treated with Mercury co-treated with Diclofenac co-treated with flumequine] affects creatinine metabolic process] which results in increased abundance of Creatinine, in Plasma (PMID 38945390)
- [Cadmium co-treated with imidacloprid] affects creatinine metabolic process, in Serum (PMID 39842396)
- [[Cadmium co-treated with imidacloprid] affects creatinine metabolic process] which results in increased abundance of Creatinine, in Serum (PMID 39842396)
- Cadmium promotes the reaction [[2,2',4,4'-tetrabromodiphenyl ether affects creatinine metabolic process] which results in increased abundance of Creatinine], in Urine (PMID 37357614)
- Resveratrol inhibits the reaction [[Cadmium affects creatinine metabolic process] which results in increased abundance of Creatinine], in Serum (PMID 28286268)
- Sodium Selenite inhibits the reaction [[[Cadmium co-treated with Arsenic co-treated with Mercury co-treated with Diclofenac co-treated with flumequine] affects creatinine metabolic process] which results in increased abundance of Creatinine], in Plasma (PMID 38945390)
- [Cadmium Chloride results in increased abundance of Cadmium] which results in increased cysteine-type endopeptidase activity, in Myoblasts, Cell Line, Transformed (PMID 31048218)
- sodium bisulfide inhibits the reaction [[Cadmium Chloride results in increased abundance of Cadmium] which results in increased cysteine-type endopeptidase activity], in Myoblasts, Cell Line, Transformed (PMID 31048218)
- [Cadmium Chloride results in increased abundance of Cadmium] which results in decreased cytochrome-c oxidase activity, in Insulin-Secreting Cells, Cells, Cultured, Mitochondria (PMID 33038468)
- Cadmium affects decidualization, in Decidua (PMID 39892737)
- [Carbon Tetrachloride co-treated with Cadmium] results in increased dendritic cell migration, in Liver (PMID 33866181)
- [Cadmium Chloride results in increased abundance of Cadmium] which results in increased detection of oxidative stress, in Lung (PMID 37022104)
- [Cadmium Chloride results in increased abundance of Cadmium] which results in increased detection of oxidative stress, in Testis (PMID 35870590)
- [[Cadmium Chloride results in increased abundance of Cadmium] which results in increased detection of oxidative stress] which results in increased abundance of Malondialdehyde, in Lung (PMID 37022104)
- [[Cadmium Chloride results in increased abundance of Cadmium] which results in increased detection of oxidative stress] which results in increased abundance of Reactive Oxygen Species, in Testis (PMID 35870590)
- Cadmium promotes the reaction [[Dietary Fats results in increased detection of oxidative stress] which results in increased abundance of 3-nitrotyrosine], in Heart (PMID 34875320)
- Cadmium promotes the reaction [[Dietary Fats results in increased detection of oxidative stress] which results in increased abundance of Malondialdehyde], in Heart (PMID 34875320)
- Cadmium results in increased detection of oxidative stress, in Testis (PMID 34998821)
- [Cadmium results in increased detection of oxidative stress] which results in increased abundance of 4-hydroxy-2-nonenal, in Testis (PMID 34998821)
- Polystyrenes promotes the reaction [[[Cadmium Chloride results in increased abundance of Cadmium] which results in increased detection of oxidative stress] which results in increased abundance of Malondialdehyde], in Lung (PMID 37022104)
- Cadmium results in increased DNA amplification, in Liver (PMID 2455903)
- Cadmium affects DNA-binding transcription factor activity, in Kidney (PMID 33642518)
- [Cadmium affects DNA-binding transcription factor activity] which results in decreased activity of AFP protein, in Kidney (PMID 33642518)
- [Cadmium affects DNA-binding transcription factor activity] which results in decreased activity of FOXF2 protein, in Kidney (PMID 33642518)
- [Cadmium affects DNA-binding transcription factor activity] which results in decreased activity of HINFP protein, in Kidney (PMID 33642518)
- [Cadmium affects DNA-binding transcription factor activity] which results in decreased activity of NEDD9 protein, in Kidney (PMID 33642518)
- [Cadmium affects DNA-binding transcription factor activity] which results in decreased activity of PAX3 protein, in Kidney (PMID 33642518)
- [Cadmium affects DNA-binding transcription factor activity] which results in decreased activity of TCF3 protein, in Kidney (PMID 33642518)
- [Cadmium affects DNA-binding transcription factor activity] which results in decreased activity of TEAD4 protein, in Kidney (PMID 33642518)
- [Cadmium affects DNA-binding transcription factor activity] which results in decreased activity of TFAP2A protein, in Kidney (PMID 33642518)
- [Cadmium affects DNA-binding transcription factor activity] which results in decreased activity of USF1 protein, in Kidney (PMID 33642518)
- [Cadmium affects DNA-binding transcription factor activity] which results in increased activity of FOXD3 protein, in Kidney (PMID 33642518)
- [Cadmium affects DNA-binding transcription factor activity] which results in increased activity of GATA1 protein, in Kidney (PMID 33642518)
- [Cadmium affects DNA-binding transcription factor activity] which results in increased activity of HIF1A protein, in Kidney (PMID 33642518)
- [Cadmium affects DNA-binding transcription factor activity] which results in increased activity of SURF2 protein, in Kidney (PMID 33642518)
- Cadmium results in increased DNA catabolic process, endonucleolytic, in Osteoblasts, Cell Line, Transformed (PMID 33396178)
- Cadmium results in increased DNA catabolic process, endonucleolytic, in Skin, Fibroblasts, Cells, Cultured (PMID 27147508)
- [Cadmium Chloride results in increased abundance of Cadmium] which affects DNA methylation involved in gamete generation, in Spermatozoa (PMID 33483743)
- Cadmium results in increased DNA modification, in Intestines, Adult Stem Cells, Organoids (PMID 38563870)
- Cadmium affects drinking behavior (PMID 34998821)
- [Dietary Fats co-treated with Cadmium] affects drinking behavior (PMID 34998821)
- [ABCG2 gene mutant form results in increased susceptibility to [Cadmium Chloride results in increased abundance of Cadmium]] which results in decreased embryo development, in Embryo, Mammalian (PMID 37941438)
- [ABCG2 gene mutant form results in increased susceptibility to [Cadmium Chloride results in increased abundance of Cadmium]] which results in decreased embryonic placenta development, in Embryo, Mammalian, Placenta (PMID 37941438)
- Cadmium affects endoplasmic reticulum calcium ion homeostasis, in Kidney Tubules, Epithelial Cells, Endoplasmic Reticulum (PMID 36983052)
- [Cadmium affects endoplasmic reticulum calcium ion homeostasis] which results in decreased abundance of Calcium, in Kidney Tubules, Epithelial Cells, Endoplasmic Reticulum (PMID 36983052)
- CDN1163 inhibits the reaction [[Cadmium affects endoplasmic reticulum calcium ion homeostasis] which results in decreased abundance of Calcium], in Kidney Tubules, Epithelial Cells, Endoplasmic Reticulum (PMID 36983052)
- Cadmium affects enterocyte differentiation, in Intestines, Adult Stem Cells, Organoids (PMID 38563870)
- [[Cadmium Chloride results in increased abundance of Cadmium] which results in increased leukocyte migration involved in inflammatory response] which results in increased eosinophil migration, in Lung (PMID 39396604)
- Cadmium results in decreased establishment of endothelial intestinal barrier, in Intestines (PMID 35934034)
- [Cadmium results in decreased establishment of endothelial intestinal barrier] which results in increased transport of fluorescein isothiocyanate dextran, in Intestines (PMID 35934034)
- fexaramine inhibits the reaction [[Cadmium results in decreased establishment of endothelial intestinal barrier] which results in increased transport of fluorescein isothiocyanate dextran], in Intestines (PMID 35934034)
- [Cadmium Chloride results in increased abundance of Cadmium] which affects establishment of Sertoli cell barrier, in Sertoli Cells (PMID 28119612)
- [[Cadmium Chloride results in increased abundance of Cadmium] which affects estrogen biosynthetic process] which results in increased secretion of Estradiol, in Serum (PMID 31793751)
- Cadmium affects estrogen metabolic process, in Serum (PMID 35236366)
- [Cadmium affects estrogen metabolic process] which results in increased abundance of Estradiol, in Serum (PMID 35236366)
- Letrozole inhibits the reaction [[Cadmium affects estrogen metabolic process] which results in increased abundance of Estradiol], in Serum (PMID 35236366)
- Cadmium affects ether metabolic process, in Liver (PMID 39842396)
- [Cadmium affects ether metabolic process] which results in decreased abundance of niranthin, in Liver (PMID 39842396)
- [imidacloprid co-treated with Cadmium] affects ether metabolic process, in Liver (PMID 39842396)
- [[imidacloprid co-treated with Cadmium] affects ether metabolic process] which results in decreased abundance of niranthin, in Liver (PMID 39842396)
- [Cadmium Chloride results in increased abundance of Cadmium] which results in increased fat cell differentiation, in Tibia, Cancellous Bone (PMID 31793751)
- [Cadmium Chloride results in increased abundance of Cadmium] which affects fatty acid homeostasis, in Lung (PMID 30529385)
- Cadmium affects flavonoid metabolic process, in Liver (PMID 39842396)
- [Cadmium affects flavonoid metabolic process] which results in decreased abundance of Genistein, in Liver (PMID 39842396)
- [imidacloprid co-treated with Cadmium] affects flavonoid metabolic process, in Liver (PMID 39842396)
- [[imidacloprid co-treated with Cadmium] affects flavonoid metabolic process] which results in decreased abundance of Genistein, in Liver (PMID 39842396)
- [Cadmium affects mitotic cell cycle process] which results in increased G0 to G1 transition, in Skin, Fibroblasts, Cells, Cultured (PMID 27147508)
- [Cadmium affects mitotic cell cycle process] which results in decreased G2/M transition of mitotic cell cycle, in Skin, Fibroblasts, Cells, Cultured (PMID 27147508)
- [Cadmium Chloride results in increased abundance of Cadmium] which affects glucose homeostasis, in Blood (PMID 33259630)
- [Cadmium co-treated with Mercury] affects glucose homeostasis, in Blood (PMID 30629257)
- Cadmium affects glucose metabolic process, in Plasma (PMID 37270049)
- [Cadmium affects glucose metabolic process] which results in increased abundance of Glucose, in Plasma (PMID 37270049)
- [Cadmium co-treated with Arsenic co-treated with Mercury co-treated with Diclofenac co-treated with flumequine] affects glucose metabolic process, in Plasma (PMID 38945390)
